EPCAM-DT (Homo sapiens): relations recorded in Comparative Toxicogenomics Database

EPCAM-DT is affected by Aflatoxin B2 alpha [PMID 30157460]; acrylamide [PMID 32763439]; aflatoxin B1 [PMID 30157460]; benzo[a]pyrene [PMID 30157460]; benzo[e]pyrene [PMID 30157460]; methapyrilene [PMID 30157460]; triclosan [PMID 30510588].